Relations of Homo sapiens TBX4 in Comparative Toxicogenomics Database, through Pathway Commons

TBX4 is affected by BKM120 [PMID 36139627]; Resveratrol [PMID 23557933]; aflatoxin B1 [PMID 27153756, 28458013]; amiodarone [PMID 19774075]; amosite asbestos [PMID 29626692]; birabresib [PMID 35486664]; cadmium atom [PMID 24376830]; crocidolite asbestos [PMID 29523930, 29626692]; leflunomide [PMID 28988120]; silicon dioxide [PMID 25895662]; sotorasib [PMID 36139627]; trametinib [PMID 36139627].